A compound

Properties:
Formula: C13H22NO4S2R

Reactions:
2-Oxoadipate + Enzyme N6-(lipoyl)lysine <=> this compound + CO2 (R01940, EC 1.2.4.-)
Glutaryl-CoA + Enzyme N6-(dihydrolipoyl)lysine <=> CoA + this compound (R02571, EC 2.3.1.61)
4-Carboxy-1-hydroxybutyryl-ThPP + Enzyme N6-(lipoyl)lysine <=> this compound + Thiamin diphosphate (R13167, EC 1.2.4.-)

Pathways:
Lysine degradation (map00310)
Lipoic acid metabolism (map00785)

Modules:
Lysine degradation, lysine => saccharopine => acetoacetyl-CoA (M00032)

This compound is [Dihydrolipoyllysine-residue succinyltransferase] S-glutaryldihydrolipoyllysine.
KEGG compound C06157
Also called: S-Glutaryldihydrolipoamide-E

Comment:
Generic compound in reaction hierarchy

Cross-references:
PubChem: 8413
